Pathway figure: EPA metabolome in the body
Paper: Identification of novel omega-3 fatty acid-derived bioactive metabolites based on a targeted lipidomics approach. Yosuke Isobe, et al. J Clin Biochem Nutr. 2014 Sep;55(2):79-84. PMC4186379, Fig. 5
Automatic matches of the figure's words to Homo sapiens gene names (unchecked): COX8C, COX6B2, COX4I1, COX6A2, COX15, COX17, COX11, COX5A, LOX, COX5B, COX6A1, COX7B, COX6B1, COX8A, COX10, COX4I2, COX7B2, COX7A1, AP1S2, COX7A2

Caption: EPA metabolome in the body. EPA is converted by COX or LOX, which leads to the formation of 3-series PGs or 5-series LTs. In addition, recent studies uncovered novel EPA metabolic pathway via omega-3 hydroxylation and epoxygenation, and found potent anti-inflammatory metabolites such as E-series Rvs and 12-OH-17,18-EpETE. These metabolic pathways may represent an endogenous mechanism acting as an anti-inflammatory cascade after dietary intake of EPA.
